jinfukang (part 2 of 14)
Homo sapiens, Comparative Toxicogenomics Database, MeSH C544151

- TBC1D23, TBC1D32, TBC1D8B, TBCEL, TBK1, TBL1XR1, TBX2, TCAP, TCERG1, TCF12, TCF4, TCF7L2, TDG, TEAD1, TENM3, TENT2, TENT4B, TENT5A, TESC, TET2, TET3, TEX10, TEX30, TEX9, TFAM, TFAP2E, TFB2M, TFPI, TFPI2, TGDS, TGFB2, TGFB3, TGFBR1, THAP12, THAP5, THAP6, THAP9, THAP9-AS1, THBS1, THOC2, THRB, THUMPD1, THUMPD2, THUMPD3, TIAL1, TICAM2, TIGAR, TIGD2, TIGD4, TJP1, TJP2, TLCD4, TLE4, TLK1, TLR4, TM4SF1, TM4SF4, TM6SF1, TM9SF3, TMCO1, TMED5, TMED6, TMED7, TMEFF2, TMEM106B, TMEM117, TMEM123, TMEM135, TMEM156, TMEM161B, TMEM167A, TMEM167B, TMEM168, TMEM190, TMEM212, TMEM217, TMEM263, TMEM266, TMEM267, TMEM269, CDC50A, TMEM33, TMEM45A, TMEM47, TMEM64, TMEM68, TMEM81, TMEM88, TMF1, TMTC3, TMX1, TNC, TNFRSF9, TNFSF14, TNKS, TNKS2, TNNC2, TNPO1, TNRC6C, TOMM20L, TOMM70, TOP2B, TOPORS, TOX3, TP53RK, TPP2, TPPP3, TPRKB, TRAM1, TRAPPC13, TRAPPC6B, TRAPPC8, TRIAP1, TRIM13, TRIM33, TRIP11, TRIQK, TRMT11, TRMT13, TRMT1L, TRNT1, TRPC1, TRPM7, TRUB1, TSC22D2, TSPAN12, TSPAN2, TTC14, TTC21B, TTC32, TTC33, TTC39B, TUBE1, TUFT1, TUG1, TUT4, TUT7, TVP23B, TWF1, TWSG1, TXLNG, TXNDC9, TXNIP, TXNL1, TYW3, UBA5, UBA6, UBE2A, UBE2B, UBE2D3 (PMID 27392435)
- UBE2G1, UBE2K, UBE2N, UBE2V2, UBE2W, UBE3A, UBE4A, UBL3, UBLCP1, UBN2, UBQLN1, UBR1, UBR2, UBR3, UBR5, UBTD2, UBXN2A, UBXN2B, UBXN7, UCHL3, UFL1, UFM1, UGCG, UGGT2, UGP2, UGT8, UHMK1, ULBP3, UQCRB, UQCRHL, USF3, USP1, USP12, USP15, USP16, USP2, USP24, USP25, USP32P2, USP33, USP34, USP37, USP38, USP47, USP50, USP53, USP7, USP8, USPL1, UTP15, UTP20, UTP23, VAMP4, VAPA, VBP1, VCAN, VCPIP1, VCPKMT, VDAC2, VEZT, VGLL3, VIP, VIRMA, VMA21, VN1R1, VPS13A, VPS13B, VPS13C, VPS37A, VPS50, VPS54, VSTM1, VTA1, VXN, WAC, WAPL, WASHC4, WASL, WDR26, WDR35, WDR36, WDR43, WDR44, WDR72, WDR75, WDR89, WEE1, WHAMM, WNT5A, WRN, XDH, XKR9, XPO1, XPO4, XPOT, XRCC4, XRCC5, XRN1, XYLT1, YAF2, YEATS4, YES1, YIPF4, YIPF6, YME1L1, YOD1, YPEL4, YRDC, YTHDC1, YTHDC2, YTHDF3, YWHAZ, YY1P2, ZBED5, ZBED6, ZBTB1, ZBTB10, ZBTB11, ZBTB21, ZBTB33, ZBTB41, ZBTB44, ZBTB6, ZC3H12B, ZC3H12C, ZC3H15, ZCCHC10, ZDBF2, ZDHHC17, ZDHHC2, ZDHHC20, ZEB1, ZEB2, ZFAND1, ZFAT-AS1, ZFHX4, ZFP30, ZFP37, ZFR, ZFX, ZFYVE16, ZHX1, ZKSCAN2, ZMAT3, ZMYM1, ZMYM2, ZMYM4, ZMYM5, ZNF107, ZNF117 (PMID 27392435)
- ZNF121, ZNF124, ZNF136, ZNF14, ZNF140, ZNF146, ZNF148, ZNF160, ZNF175, ZNF180, ZNF189, ZNF207, ZNF211, ZNF222, ZNF225, ZNF24, ZNF254, ZNF260, ZNF264, ZNF267, ZNF268, ZNF280C, ZNF280D, ZNF281, ZNF283, ZNF286A, ZNF286B, ZNF292, ZNF37A, ZNF383, ZNF398, ZNF419, ZNF420, ZNF430, ZNF431, ZNF432, ZNF451, ZNF460, ZNF461, ZNF462, ZNF474, ZNF484, ZNF502, ZNF510, ZNF518A, ZNF518B, ZNF542P, ZNF547, ZNF555, ZNF561, ZNF562, ZNF567, ZNF569, ZNF570, ZNF571, ZNF582, ZNF606, ZNF614, ZNF615, ZNF616, ZNF627, ZNF638, ZNF639, ZNF644, ZNF652, ZNF654, ZNF670, ZNF674, ZNF675, ZNF678, ZNF699, ZNF711, ZNF721, ZNF761, ZNF765, ZNF770, ZNF776, ZNF780A, ZNF780B, ZNF791, ZNF800, ZNF805, ZNF845, ZNF92, ZNG1B, ZNG1F, ZSCAN12, ZSWIM4, ZSWIM6, ZUP1, ZW10, ZZEF1 (PMID 27392435)

Jinfukang results in increased expression of protein:
- AIFM2 (PMID 27392435)

Interactions in context:
- [Cisplatin co-treated with jinfukang] results in decreased expression of A1CF mRNA (PMID 27392435)
- [Cisplatin co-treated with jinfukang] results in increased expression of A4GALT mRNA (PMID 27392435)
- [Cisplatin co-treated with jinfukang] results in decreased expression of AATBC mRNA (PMID 27392435)
- [Cisplatin co-treated with jinfukang] results in decreased expression of ABAT mRNA (PMID 27392435)
- [Cisplatin co-treated with jinfukang] results in increased expression of ABCA12 mRNA (PMID 27392435)
- [Cisplatin co-treated with jinfukang] results in increased expression of ABCA13 mRNA (PMID 27392435)
- [Cisplatin co-treated with jinfukang] results in increased expression of ABCA2 mRNA (PMID 27392435)
- [Cisplatin co-treated with jinfukang] results in increased expression of ABCA7 mRNA (PMID 27392435)
- [Cisplatin co-treated with jinfukang] results in increased expression of ABCB6 mRNA (PMID 27392435)
- [Cisplatin co-treated with jinfukang] results in decreased expression of ABCB8 mRNA (PMID 27392435)
- [Cisplatin co-treated with jinfukang] results in increased expression of ABCB9 mRNA (PMID 27392435)
- [Cisplatin co-treated with jinfukang] results in increased expression of ABCC2 mRNA (PMID 27392435)
- [Cisplatin co-treated with jinfukang] results in increased expression of ABCC5 mRNA (PMID 27392435)
- [Cisplatin co-treated with jinfukang] results in increased expression of ABCD1 mRNA (PMID 27392435)
- [Cisplatin co-treated with jinfukang] results in decreased expression of ABCE1 mRNA (PMID 27392435)
- [Cisplatin co-treated with jinfukang] results in increased expression of ABCG2 mRNA (PMID 27392435)
- [Cisplatin co-treated with jinfukang] results in increased expression of ABCG4 mRNA (PMID 27392435)
- [Cisplatin co-treated with jinfukang] results in increased expression of ABHD1 mRNA (PMID 27392435)
- [Cisplatin co-treated with jinfukang] results in increased expression of ABHD14A mRNA (PMID 27392435)
- [Cisplatin co-treated with jinfukang] results in increased expression of ABHD14A-ACY1 mRNA (PMID 27392435)
- [Cisplatin co-treated with jinfukang] results in increased expression of ABHD14B mRNA (PMID 27392435)
- [Cisplatin co-treated with jinfukang] results in increased expression of ABHD15 mRNA (PMID 27392435)
- [Cisplatin co-treated with jinfukang] results in increased expression of ABHD16B mRNA (PMID 27392435)
- [Cisplatin co-treated with jinfukang] results in increased expression of ABHD3 mRNA (PMID 27392435)
- [Cisplatin co-treated with jinfukang] results in decreased expression of ABHD5 mRNA (PMID 27392435)
- [Cisplatin co-treated with jinfukang] results in increased expression of ABHD6 mRNA (PMID 27392435)
- [Cisplatin co-treated with jinfukang] results in decreased expression of ABL1 mRNA (PMID 27392435)
- [Cisplatin co-treated with jinfukang] results in decreased expression of ABL2 mRNA (PMID 27392435)
- [Cisplatin co-treated with jinfukang] results in increased expression of ABTB1 mRNA (PMID 27392435)
- [Cisplatin co-treated with jinfukang] results in increased expression of ACAA1 mRNA (PMID 27392435)
- [Cisplatin co-treated with jinfukang] results in decreased expression of ACAA2 mRNA (PMID 27392435)
- [Cisplatin co-treated with jinfukang] results in increased expression of ACAT2 mRNA (PMID 27392435)
- [Cisplatin co-treated with jinfukang] results in increased expression of ACBD4 mRNA (PMID 27392435)
- [Cisplatin co-treated with jinfukang] results in increased expression of ACCS mRNA (PMID 27392435)
- [Cisplatin co-treated with jinfukang] results in increased expression of ACER2 mRNA (PMID 27392435)
- [Cisplatin co-treated with jinfukang] results in increased expression of ACHE mRNA (PMID 27392435)
- [Cisplatin co-treated with jinfukang] results in increased expression of ACOT13 mRNA (PMID 27392435)
- [Cisplatin co-treated with jinfukang] results in increased expression of ACP5 mRNA (PMID 27392435)
- [Cisplatin co-treated with jinfukang] results in increased expression of ACP6 mRNA (PMID 27392435)
- [Cisplatin co-treated with jinfukang] results in decreased expression of ACSL4 mRNA (PMID 27392435)
- [Cisplatin co-treated with jinfukang] results in increased expression of ACSS2 mRNA (PMID 27392435)
- [Cisplatin co-treated with jinfukang] results in decreased expression of ACTB mRNA (PMID 27392435)
- [Cisplatin co-treated with jinfukang] results in decreased expression of ACTG1 mRNA (PMID 27392435)
- [Cisplatin co-treated with jinfukang] results in decreased expression of ACTR3 mRNA (PMID 27392435)
- [Cisplatin co-treated with jinfukang] results in decreased expression of ACVR2A mRNA (PMID 27392435)
- [Cisplatin co-treated with jinfukang] results in increased expression of ACY1 mRNA (PMID 27392435)
- [Cisplatin co-treated with jinfukang] results in decreased expression of ACYP2 mRNA (PMID 27392435)
- [Cisplatin co-treated with jinfukang] results in increased expression of ADA mRNA (PMID 27392435)
- [Cisplatin co-treated with jinfukang] results in decreased expression of ADAM12 mRNA (PMID 27392435)
- [Cisplatin co-treated with jinfukang] results in decreased expression of ADAM19 mRNA (PMID 27392435)
- [Cisplatin co-treated with jinfukang] results in increased expression of ADAM23 mRNA (PMID 27392435)
- [Cisplatin co-treated with jinfukang] results in decreased expression of ADAM32 mRNA (PMID 27392435)
- [Cisplatin co-treated with jinfukang] results in increased expression of ADAMTS13 mRNA (PMID 27392435)
- [Cisplatin co-treated with jinfukang] results in decreased expression of ADAMTS6 mRNA (PMID 27392435)
- [Cisplatin co-treated with jinfukang] results in increased expression of ADAMTS7 mRNA (PMID 27392435)
- [Cisplatin co-treated with jinfukang] results in increased expression of ADAP2 mRNA (PMID 27392435)
- [Cisplatin co-treated with jinfukang] results in increased expression of ADCK5 mRNA (PMID 27392435)
- [Cisplatin co-treated with jinfukang] results in decreased expression of ADCY9 mRNA (PMID 27392435)
- [Cisplatin co-treated with jinfukang] results in increased expression of ADD3 mRNA (PMID 27392435)
- [Cisplatin co-treated with jinfukang] results in decreased expression of ADGRG1 mRNA (PMID 27392435)
- [Cisplatin co-treated with jinfukang] results in decreased expression of ADGRG2 mRNA (PMID 27392435)
- [Cisplatin co-treated with jinfukang] results in increased expression of ADHFE1 mRNA (PMID 27392435)
- [Cisplatin co-treated with jinfukang] results in increased expression of ADI1 mRNA (PMID 27392435)
- Cisplatin promotes the reaction [jinfukang results in decreased expression of ADORA2A mRNA] (PMID 27392435)
- jinfukang promotes the reaction [Cisplatin results in decreased expression of ADORA2A mRNA] (PMID 27392435)
- [Cisplatin co-treated with jinfukang] results in increased expression of ADORA2B mRNA (PMID 27392435)
- [Cisplatin co-treated with jinfukang] results in increased expression of ADPRHL1 mRNA (PMID 27392435)
- [Cisplatin co-treated with jinfukang] results in decreased expression of ADRA1B mRNA (PMID 27392435)
- [Cisplatin co-treated with jinfukang] results in increased expression of ADRB2 mRNA (PMID 27392435)
- [Cisplatin co-treated with jinfukang] results in increased expression of ADSS1 mRNA (PMID 27392435)
- [Cisplatin co-treated with jinfukang] results in increased expression of AFAP1L1 mRNA (PMID 27392435)
- [Cisplatin co-treated with jinfukang] results in increased expression of AGBL5 mRNA (PMID 27392435)
- [Cisplatin co-treated with jinfukang] results in decreased expression of AGMO mRNA (PMID 27392435)
- [Cisplatin co-treated with jinfukang] results in increased expression of AGO1 mRNA (PMID 27392435)
- [Cisplatin co-treated with jinfukang] results in decreased expression of AGO2 mRNA (PMID 27392435)
- [Cisplatin co-treated with jinfukang] results in decreased expression of AGO3 mRNA (PMID 27392435)
- [Cisplatin co-treated with jinfukang] results in decreased expression of AGO4 mRNA (PMID 27392435)
- [Cisplatin co-treated with jinfukang] results in decreased expression of AGPAT4 mRNA (PMID 27392435)
- [Cisplatin co-treated with jinfukang] results in decreased expression of AGPAT4-IT1 mRNA (PMID 27392435)
- [Cisplatin co-treated with jinfukang] results in increased expression of AGTRAP mRNA (PMID 27392435)
- [Cisplatin co-treated with jinfukang] results in increased expression of AHCY mRNA (PMID 27392435)
- [Cisplatin co-treated with jinfukang] results in increased expression of AHDC1 mRNA (PMID 27392435)
- [Cisplatin co-treated with jinfukang] results in decreased expression of AHR mRNA (PMID 27392435)
- [Cisplatin co-treated with jinfukang] results in decreased expression of AHRR mRNA (PMID 27392435)
- [Cisplatin co-treated with jinfukang] results in increased expression of AHSA2P mRNA (PMID 27392435)
- [Cisplatin co-treated with jinfukang] results in increased expression of AIF1L mRNA (PMID 27392435)
- [Cisplatin co-treated with jinfukang] results in increased expression of AIFM2 mRNA (PMID 27392435)
- [Cisplatin co-treated with jinfukang] results in increased expression of AIFM2 protein (PMID 27392435)
- Cisplatin promotes the reaction [jinfukang results in increased expression of AIFM2 mRNA] (PMID 27392435)
- Cisplatin promotes the reaction [jinfukang results in increased expression of AIFM2 protein] (PMID 27392435)
- jinfukang promotes the reaction [Cisplatin results in increased expression of AIFM2 mRNA] (PMID 27392435)
- jinfukang promotes the reaction [Cisplatin results in increased expression of AIFM2 protein] (PMID 27392435)
- [Cisplatin co-treated with jinfukang] results in decreased expression of AJUBA mRNA (PMID 27392435)
- [Cisplatin co-treated with jinfukang] results in increased expression of AK1 mRNA (PMID 27392435)
- [Cisplatin co-treated with jinfukang] results in increased expression of AKAP1 mRNA (PMID 27392435)
- [Cisplatin co-treated with jinfukang] results in decreased expression of AKAP12 mRNA (PMID 27392435)
- [Cisplatin co-treated with jinfukang] results in increased expression of AKAP19 mRNA (PMID 27392435)
- [Cisplatin co-treated with jinfukang] results in increased expression of AKR1A1 mRNA (PMID 27392435)
- [Cisplatin co-treated with jinfukang] results in increased expression of AKR1B10 mRNA (PMID 27392435)
- [Cisplatin co-treated with jinfukang] results in increased expression of AKR1B15 mRNA (PMID 27392435)
- [Cisplatin co-treated with jinfukang] results in increased expression of AKR1C1 mRNA (PMID 27392435)
- [Cisplatin co-treated with jinfukang] results in increased expression of AKR1C2 mRNA (PMID 27392435)
- [Cisplatin co-treated with jinfukang] results in increased expression of AKR1C3 mRNA (PMID 27392435)
- [Cisplatin co-treated with jinfukang] results in increased expression of AKR1C4 mRNA (PMID 27392435)
- [Cisplatin co-treated with jinfukang] results in decreased expression of AKT3 mRNA (PMID 27392435)
- [Cisplatin co-treated with jinfukang] results in increased expression of ALAD mRNA (PMID 27392435)
- Cisplatin promotes the reaction [jinfukang results in increased expression of ALDH1A3 mRNA] (PMID 27392435)
- jinfukang promotes the reaction [Cisplatin results in increased expression of ALDH1A3 mRNA] (PMID 27392435)
- [Cisplatin co-treated with jinfukang] results in increased expression of ALDH2 mRNA (PMID 27392435)
- [Cisplatin co-treated with jinfukang] results in increased expression of ALDH3A1 mRNA (PMID 27392435)
- [Cisplatin co-treated with jinfukang] results in increased expression of ALDH3A2 mRNA (PMID 27392435)
- [Cisplatin co-treated with jinfukang] results in increased expression of ALDH4A1 mRNA (PMID 27392435)
- [Cisplatin co-treated with jinfukang] results in increased expression of ALDH5A1 mRNA (PMID 27392435)
- [Cisplatin co-treated with jinfukang] results in increased expression of ALDH7A1 mRNA (PMID 27392435)
- Cisplatin promotes the reaction [jinfukang results in increased expression of ALDOC mRNA] (PMID 27392435)
- jinfukang promotes the reaction [Cisplatin results in increased expression of ALDOC mRNA] (PMID 27392435)
- [Cisplatin co-treated with jinfukang] results in decreased expression of ALG14 mRNA (PMID 27392435)
- [Cisplatin co-treated with jinfukang] results in increased expression of ALG6 mRNA (PMID 27392435)
- [Cisplatin co-treated with jinfukang] results in increased expression of ALKBH7 mRNA (PMID 27392435)
- Cisplatin promotes the reaction [jinfukang results in decreased expression of ALMS1 mRNA] (PMID 27392435)
- jinfukang promotes the reaction [Cisplatin results in decreased expression of ALMS1 mRNA] (PMID 27392435)
- [Cisplatin co-treated with jinfukang] results in decreased expression of ALMS1P1 mRNA (PMID 27392435)
- [Cisplatin co-treated with jinfukang] results in increased expression of ALOX12B mRNA (PMID 27392435)
- [Cisplatin co-treated with jinfukang] results in increased expression of ALOX5 mRNA (PMID 27392435)
- [Cisplatin co-treated with jinfukang] results in decreased expression of ALOX5AP mRNA (PMID 27392435)
- [Cisplatin co-treated with jinfukang] results in decreased expression of ALOXE3 mRNA (PMID 27392435)
- [Cisplatin co-treated with jinfukang] results in decreased expression of ALPK2 mRNA (PMID 27392435)
- [Cisplatin co-treated with jinfukang] results in increased expression of ALS2CL mRNA (PMID 27392435)
- [Cisplatin co-treated with jinfukang] results in decreased expression of ALX3 mRNA (PMID 27392435)
- [Cisplatin co-treated with jinfukang] results in increased expression of AMACR mRNA (PMID 27392435)
- [Cisplatin co-treated with jinfukang] results in decreased expression of AMD1 mRNA (PMID 27392435)
- [Cisplatin co-treated with jinfukang] results in increased expression of AMDHD2 mRNA (PMID 27392435)
- [Cisplatin co-treated with jinfukang] results in increased expression of AMIGO1 mRNA (PMID 27392435)
- [Cisplatin co-treated with jinfukang] results in decreased expression of AMIGO3 mRNA (PMID 27392435)
- [Cisplatin co-treated with jinfukang] results in decreased expression of AMMECR1 mRNA (PMID 27392435)
- [Cisplatin co-treated with jinfukang] results in increased expression of AMN1 mRNA (PMID 27392435)
- [Cisplatin co-treated with jinfukang] results in increased expression of AMOTL1 mRNA (PMID 27392435)
- [Cisplatin co-treated with jinfukang] results in decreased expression of AMOTL2 mRNA (PMID 27392435)
- [Cisplatin co-treated with jinfukang] results in increased expression of AMT mRNA (PMID 27392435)
- [Cisplatin co-treated with jinfukang] results in increased expression of AMZ2 mRNA (PMID 27392435)
- [Cisplatin co-treated with jinfukang] results in increased expression of ANG mRNA (PMID 27392435)
- [Cisplatin co-treated with jinfukang] results in increased expression of ANGPTL6 mRNA (PMID 27392435)
- [Cisplatin co-treated with jinfukang] results in increased expression of ANK1 mRNA (PMID 27392435)
- [Cisplatin co-treated with jinfukang] results in decreased expression of ANK2 mRNA (PMID 27392435)
- [Cisplatin co-treated with jinfukang] results in increased expression of ANKAR mRNA (PMID 27392435)
- [Cisplatin co-treated with jinfukang] results in decreased expression of ANKLE2 mRNA (PMID 27392435)
- [Cisplatin co-treated with jinfukang] results in increased expression of ANKMY1 mRNA (PMID 27392435)
- [Cisplatin co-treated with jinfukang] results in increased expression of ANKRA2 mRNA (PMID 27392435)
- [Cisplatin co-treated with jinfukang] results in decreased expression of ANKRD1 mRNA (PMID 27392435)
- [Cisplatin co-treated with jinfukang] results in increased expression of ANKRD13B mRNA (PMID 27392435)
- [Cisplatin co-treated with jinfukang] results in decreased expression of ANKRD19P mRNA (PMID 27392435)
- [Cisplatin co-treated with jinfukang] results in increased expression of ANKRD24 mRNA (PMID 27392435)
- [Cisplatin co-treated with jinfukang] results in increased expression of ANKRD29 mRNA (PMID 27392435)
- [Cisplatin co-treated with jinfukang] results in increased expression of ANKRD39 mRNA (PMID 27392435)
- [Cisplatin co-treated with jinfukang] results in decreased expression of ANKRD44 mRNA (PMID 27392435)
- [Cisplatin co-treated with jinfukang] results in decreased expression of ANKRD50 mRNA (PMID 27392435)
- [Cisplatin co-treated with jinfukang] results in increased expression of ANKS1B mRNA (PMID 27392435)
- [Cisplatin co-treated with jinfukang] results in increased expression of ANKUB1 mRNA (PMID 27392435)
- [Cisplatin co-treated with jinfukang] results in decreased expression of ANLN mRNA (PMID 27392435)
- [Cisplatin co-treated with jinfukang] results in decreased expression of ANO6 mRNA (PMID 27392435)
- [Cisplatin co-treated with jinfukang] results in increased expression of ANO8 mRNA (PMID 27392435)
- [Cisplatin co-treated with jinfukang] results in decreased expression of ANTXR2 mRNA (PMID 27392435)
- [Cisplatin co-treated with jinfukang] results in increased expression of ANXA13 mRNA (PMID 27392435)
- [Cisplatin co-treated with jinfukang] results in decreased expression of ANXA2P1 mRNA (PMID 27392435)
- [Cisplatin co-treated with jinfukang] results in decreased expression of ANXA3 mRNA (PMID 27392435)
- [Cisplatin co-treated with jinfukang] results in increased expression of ANXA4 mRNA (PMID 27392435)
- Cisplatin promotes the reaction [jinfukang results in decreased expression of ANXA5 mRNA] (PMID 27392435)
- jinfukang promotes the reaction [Cisplatin results in decreased expression of ANXA5 mRNA] (PMID 27392435)
- [Cisplatin co-treated with jinfukang] results in increased expression of ANXA9 mRNA (PMID 27392435)
- [Cisplatin co-treated with jinfukang] results in decreased expression of AOC2 mRNA (PMID 27392435)
- [Cisplatin co-treated with jinfukang] results in decreased expression of AOC3 mRNA (PMID 27392435)
- [Cisplatin co-treated with jinfukang] results in decreased expression of AOX1 mRNA (PMID 27392435)
- [Cisplatin co-treated with jinfukang] results in increased expression of AP1G2 mRNA (PMID 27392435)
- [Cisplatin co-treated with jinfukang] results in decreased expression of AP1M2 mRNA (PMID 27392435)
- [Cisplatin co-treated with jinfukang] results in increased expression of AP1S1 mRNA (PMID 27392435)
- [Cisplatin co-treated with jinfukang] results in decreased expression of AP3B2 mRNA (PMID 27392435)
- [Cisplatin co-treated with jinfukang] results in increased expression of AP3M2 mRNA (PMID 27392435)
- [Cisplatin co-treated with jinfukang] results in increased expression of APAF1 mRNA (PMID 27392435)
- [Cisplatin co-treated with jinfukang] results in decreased expression of APBB2 mRNA (PMID 27392435)
- [Cisplatin co-treated with jinfukang] results in increased expression of APBB3 mRNA (PMID 27392435)
- [Cisplatin co-treated with jinfukang] results in increased expression of APEH mRNA (PMID 27392435)
- [Cisplatin co-treated with jinfukang] results in increased expression of APH1B mRNA (PMID 27392435)
- [Cisplatin co-treated with jinfukang] results in increased expression of APLF mRNA (PMID 27392435)
- [Cisplatin co-treated with jinfukang] results in increased expression of APLP1 mRNA (PMID 27392435)
- [Cisplatin co-treated with jinfukang] results in increased expression of APOBEC3B mRNA (PMID 27392435)
- [Cisplatin co-treated with jinfukang] results in increased expression of APOBEC3C mRNA (PMID 27392435)
- [Cisplatin co-treated with jinfukang] results in increased expression of APOC1 mRNA (PMID 27392435)
- [Cisplatin co-treated with jinfukang] results in increased expression of APOD mRNA (PMID 27392435)
- [Cisplatin co-treated with jinfukang] results in decreased expression of APOE mRNA (PMID 27392435)
- [Cisplatin co-treated with jinfukang] results in increased expression of APOH mRNA (PMID 27392435)
- [Cisplatin co-treated with jinfukang] results in increased expression of APOL1 mRNA (PMID 27392435)
- Cisplatin promotes the reaction [jinfukang results in increased expression of APOL1 mRNA] (PMID 27392435)
- jinfukang promotes the reaction [Cisplatin results in increased expression of APOL1 mRNA] (PMID 27392435)
- [Cisplatin co-treated with jinfukang] results in increased expression of APOL2 mRNA (PMID 27392435)
- [Cisplatin co-treated with jinfukang] results in increased expression of APOL6 mRNA (PMID 27392435)
- [Cisplatin co-treated with jinfukang] results in increased expression of APOLD1 mRNA (PMID 27392435)
- [Cisplatin co-treated with jinfukang] results in increased expression of APOO mRNA (PMID 27392435)
- [Cisplatin co-treated with jinfukang] results in decreased expression of APRG1 mRNA (PMID 27392435)
- [Cisplatin co-treated with jinfukang] results in increased expression of AQP11 mRNA (PMID 27392435)
- [Cisplatin co-treated with jinfukang] results in increased expression of AQP7 mRNA (PMID 27392435)
- [Cisplatin co-treated with jinfukang] results in increased expression of AR mRNA (PMID 27392435)
- [Cisplatin co-treated with jinfukang] results in increased expression of ARAP1 mRNA (PMID 27392435)
- [Cisplatin co-treated with jinfukang] results in decreased expression of ARAP2 mRNA (PMID 27392435)
- [Cisplatin co-treated with jinfukang] results in increased expression of ARC mRNA (PMID 27392435)
- [Cisplatin co-treated with jinfukang] results in increased expression of ARFRP1 mRNA (PMID 27392435)
- [Cisplatin co-treated with jinfukang] results in increased expression of ARHGAP22 mRNA (PMID 27392435)
- [Cisplatin co-treated with jinfukang] results in decreased expression of ARHGAP24 mRNA (PMID 27392435)
- [Cisplatin co-treated with jinfukang] results in decreased expression of ARHGAP26 mRNA (PMID 27392435)
- [Cisplatin co-treated with jinfukang] results in decreased expression of ARHGAP31 mRNA (PMID 27392435)
- [Cisplatin co-treated with jinfukang] results in decreased expression of ARHGAP33 mRNA (PMID 27392435)
- [Cisplatin co-treated with jinfukang] results in decreased expression of ARHGAP4 mRNA (PMID 27392435)
- [Cisplatin co-treated with jinfukang] results in increased expression of ARHGAP5-AS1 mRNA (PMID 27392435)
- Cisplatin promotes the reaction [jinfukang results in decreased expression of ARHGDIA mRNA] (PMID 27392435)
- jinfukang promotes the reaction [Cisplatin results in decreased expression of ARHGDIA mRNA] (PMID 27392435)
- [Cisplatin co-treated with jinfukang] results in decreased expression of ARHGDIB mRNA (PMID 27392435)
- [Cisplatin co-treated with jinfukang] results in decreased expression of ARHGDIG mRNA (PMID 27392435)
- [Cisplatin co-treated with jinfukang] results in increased expression of ARHGEF16 mRNA (PMID 27392435)
- [Cisplatin co-treated with jinfukang] results in decreased expression of ARHGEF17 mRNA (PMID 27392435)
- [Cisplatin co-treated with jinfukang] results in increased expression of ARHGEF19 mRNA (PMID 27392435)
- Cisplatin promotes the reaction [jinfukang results in decreased expression of ARHGEF2 mRNA] (PMID 27392435)
- jinfukang promotes the reaction [Cisplatin results in decreased expression of ARHGEF2 mRNA] (PMID 27392435)
- [Cisplatin co-treated with jinfukang] results in increased expression of ARHGEF26 mRNA (PMID 27392435)
- [Cisplatin co-treated with jinfukang] results in decreased expression of ARID1B mRNA (PMID 27392435)
- [Cisplatin co-treated with jinfukang] results in decreased expression of ARID3B mRNA (PMID 27392435)
- [Cisplatin co-treated with jinfukang] results in decreased expression of ARID5B mRNA (PMID 27392435)
- [Cisplatin co-treated with jinfukang] results in increased expression of ARIH2OS mRNA (PMID 27392435)
- [Cisplatin co-treated with jinfukang] results in decreased expression of ARL13B mRNA (PMID 27392435)
- [Cisplatin co-treated with jinfukang] results in decreased expression of ARL15 mRNA (PMID 27392435)
- [Cisplatin co-treated with jinfukang] results in decreased expression of ARL5B mRNA (PMID 27392435)
- [Cisplatin co-treated with jinfukang] results in increased expression of ARMH1 mRNA (PMID 27392435)
- [Cisplatin co-treated with jinfukang] results in decreased expression of ARNT2 mRNA (PMID 27392435)
- [Cisplatin co-treated with jinfukang] results in increased expression of ARPC1B mRNA (PMID 27392435)
- [Cisplatin co-treated with jinfukang] results in increased expression of ARRB1 mRNA (PMID 27392435)
- [Cisplatin co-treated with jinfukang] results in decreased expression of ARRDC4 mRNA (PMID 27392435)
- [Cisplatin co-treated with jinfukang] results in increased expression of ARSA mRNA (PMID 27392435)
- [Cisplatin co-treated with jinfukang] results in decreased expression of ARSB mRNA (PMID 27392435)
- [Cisplatin co-treated with jinfukang] results in increased expression of ARSI mRNA (PMID 27392435)
- [Cisplatin co-treated with jinfukang] results in decreased expression of ARSJ mRNA (PMID 27392435)
- [Cisplatin co-treated with jinfukang] results in decreased expression of ARTN mRNA (PMID 27392435)
- [Cisplatin co-treated with jinfukang] results in increased expression of ARVCF mRNA (PMID 27392435)
- [Cisplatin co-treated with jinfukang] results in increased expression of ASAH1 mRNA (PMID 27392435)
- [Cisplatin co-treated with jinfukang] results in increased expression of ASAH2B mRNA (PMID 27392435)
- [Cisplatin co-treated with jinfukang] results in increased expression of ASAP3 mRNA (PMID 27392435)
